Curated chemical-gene interactions, Comparative Toxicogenomics Database
Organism: Bos taurus

Interactions in context:
- the compound inhibits the reaction [Bezafibrate results in increased expression of NOS3 protein] (PMID 16256120)
- the compound inhibits the reaction [Bezafibrate results in increased phosphorylation of NOS3 protein] (PMID 16256120)

Compound: Apigenin (MeSH D047310)
